Hexachlorocyclohexane
Sus scrofa, Comparative Toxicogenomics Database, MeSH D001556

Hexachlorocyclohexane results in decreased activity of protein:
- CAT (PMID 16838206)
